4 reactions in ModelSEED biochemistry, ordered through shared intermediates.

1. rxn23510 | UDP-N-acetylglucosamine C-6 dehydratase | UDP-N-acetylglucosamine => H2O + UDP-2-acetamido-4-dehydro-2,6-dideoxyglucose | EC 4.2.1.135
2. rxn44148 | UDP-N-acetyl--D-glucosamine hydro-lyase (retaining, UDP-2-acetamido-2,6-dideoxy--D-xylo-hex-4-ulose-forming) | UDP-N-acetylglucosamine => H2O + UDP-2-acetamido-2,6-dideoxy-alpha-D-xylo-4-hexulose | EC 4.2.1.135
3. rxn47159 | unnamed reaction | 2-Oxoglutarate + UDP-2-acetamido-4-amino-2,4,6-trideoxy-alpha-D-galactose <=> L-Glutamate + UDP-2-acetamido-2,6-dideoxy-alpha-D-xylo-4-hexulose | dG'0 -6.6 +/- 0.6 kcal/mol (eQuilibrator)
4. rxn44830 | unnamed reaction | di-trans,poly-cis-Undecaprenyl phosphate + UDP-2-acetamido-4-amino-2,4,6-trideoxy-alpha-D-galactose <=> UMP + 2-acetamido-4-amino-2,4,6-trideoxy-alpha-D-galactosyl-diphospho-ditrans,octacis-undecaprenol

The MetaCyc pathway above is 2-acetamido-4-amino-2,4,6-trideoxy-α-D-galactosyl-diphospho-ditrans,octacis-undecaprenol biosynthesis.
Classes: Teichoic Acid Biosynthesis; Cell Wall Biosynthesis; Cell Structure Biosynthesis